Organism: Homo sapiens

Regulation collected from pathway and interaction resources:
LAG3 (Lymphocyte activation gene 3 protein) inhibits [this complex] [SIGNOR; PMID 35413245]

Target: CHEBI:166824+CHEBI:53000+HLA-DMB+HLA-DRA
Identifier: complex of CHEBI:166824_CHEBI:53000_P01903_P28068